tjipanazole D, tjipanazole I, tjipanazole L, tjipanazole K and 1 more biosynthetic gene cluster from Symphyonema bifilamentata 97.28 (MIBiG BGC0002482)

Organism: Symphyonema bifilamentata 97.28 (NCBI taxon 2721247)
Biosynthetic class: other
Locus: MT078730.1, positions 1-58972
Annotation: completeness unknown, quality questionable.

Compounds
- tjipanazole D: SMILES ClC1=CC2=C(C=C1)[NH]C1=C2C=CC2=C1[NH]C1=C2C=C(Cl)C=C1; database ids npatlas:NPA027252
- tjipanazole I: SMILES ClC1=CC2=C(C=C1)[NH]C1=C2C=CC2=C1[NH]C1=CC=CC=C12; database ids npatlas:NPA027258
- tjipanazole L: SMILES O=C1NC(=O)C2=C3C4=C(C=CC(Cl)=C4)NC3=C3NC4=C(C=C(Cl)C=C4)C3=C12; database ids npatlas:NPA032025
- tjipanazole K: SMILES O=C1NCC2=C3C4=C(C=CC(Cl)=C4)NC3=C3NC4=C(C=C(Cl)C=C4)C3=C12; database ids npatlas:NPA032026
- tjipanazole M: SMILES O=C1NC(=O)C2=C3C4=C(C=CC(Cl)=C4)NC3=C3NC4=CC=CC=C4C3=C12; database ids npatlas:NPA032027

Genes, in cluster order
- tjp10 (QIS94332.1; 563 aa, + strand): Tjp10. predicted role: biosynthetic, additional; domains Trp_halogenase
- tjp9 (QIS94333.1; 427 aa, - strand): Tjp9. predicted role: biosynthetic, additional; domains p450
- tjp8 (QIS94334.1; 314 aa, - strand): Tjp8. predicted role: biosynthetic, additional
- tjp7 (QIS94335.1; 251 aa, - strand): Tjp7. predicted role: biosynthetic, additional
- tjp6 (QIS94336.1; 207 aa, - strand): Tjp6
- tjp5 (QIS94337.1; 170 aa, - strand): Tjp5
- tjp4 (QIS94338.1; 351 aa, - strand): Tjp4. predicted role: biosynthetic, additional
- tjp3 (QIS94339.1; 224 aa, - strand): Tjp3. predicted role: biosynthetic, additional; domains GST_N_3, GST_C
- tjp2 (QIS94340.1; 1148 aa, - strand): Tjp2. predicted role: biosynthetic; domains indsynth
- tjp1 (QIS94341.1; 511 aa, - strand): Tjp1

References: PMID 32182403, doi:10.1002/cbic.202000025